Reaction: coenzyme M-coenzyme B heterodisulfide = coenzyme M + coenzyme B
Not balanced or not checked.

The same reaction in each source database:
- ModelSEED: 2 H+ + CoM-S-S-CoB = CoM + HTP

Names: Coenzyme B:coenzyme M:methanophenazine oxidoreductase; R09092; dihydromethanophenazine:CoB--CoM heterodisulfide reductase
EC numbers: 1.8.98.1 (dihydromethanophenazine:CoB--CoM heterodisulfide reductase)
Source identifiers: ModelSEED rxn15959
MetaNetX MNXR173655
